A biochemical reaction

[Equation]
10-Deacetyl-2-debenzoylbaccatin III + Benzoyl-CoA <=> 10-Deacetylbaccatin III + CoA

[Compounds]
* CoA (C00010, C21H36N7O16P3S)
* Benzoyl-CoA (C00512, C28H40N7O17P3S)
* 10-Deacetylbaccatin III (C11700, C29H36O10)
* 10-Deacetyl-2-debenzoylbaccatin III (C11899, C22H32O9)

[Substrate-product pairs]
* CoA / Benzoyl-CoA (RC00004)
* 10-Deacetylbaccatin III / 10-Deacetyl-2-debenzoylbaccatin III (RC00055)

Name of this reaction: benzoyl-CoA:taxan-2alpha-ol O-benzoyltransferase
KEGG reaction R06310

[Enzymes]
* 2alpha-hydroxytaxane 2-O-benzoyltransferase (EC 2.3.1.166)

[Orthologs]
* 2alpha-hydroxytaxane 2-O-benzoyltransferase (TBT, K12925)

[Cross-references]
* RHEA: 18744
